Organism: Homo sapiens
Source: OmniPath curated transcription factor targets

Targets, with the resources that list them (1):
- HEBP1 (heme binding protein 1): KEGG

Transcription factor: NQO1 (NAD(P)H quinone dehydrogenase 1)
